LPCAT3 (Lysophospholipid acyltransferase 5, Q6P1A2), Homo sapiens

Lipid metabolism enzyme curated in SwissLipids (SLP:000000127). Curated reactions: 26.

- (9Z)-octadecenoyl-CoA + 1-hexadecanoyl-sn-glycero-3-phosphocholine => CoA + 1-hexadecanoyl-2-(9Z-octadecenoyl)-sn-glycero-3-phosphocholine [RHEA:35992]
- (9Z,12Z)-octadecadienoyl-CoA + 1-hexadecanoyl-sn-glycero-3-phosphocholine => 1-hexadecanoyl-2-(9Z,12Z-octadecadienoyl)-sn-glycero-3-phosphocholine + CoA [RHEA:35996]
- (5Z,8Z,11Z,14Z)-eicosatetraenoyl-CoA + 1-hexadecanoyl-sn-glycero-3-phosphocholine => CoA + 1-hexadecanoyl-2-(5Z,8Z,11Z,14Z-eicosatetraenoyl)-sn-glycero-3-phosphocholine [RHEA:36000]
- 1-hexadecanoyl-sn-glycero-3-phosphocholine + (9Z)-hexadecenoyl-CoA => 1-hexadecanoyl-2-(9Z-hexadecenoyl)-sn-glycero-3-phosphocholine + CoA [RHEA:37208]
- 1-hexadecanoyl-sn-glycero-3-phosphoethanolamine + (5Z,8Z,11Z,14Z)-eicosatetraenoyl-CoA => CoA + 1-hexadecanoyl-2-(5Z,8Z,11Z,14Z-eicosatetraenoyl)-sn-glycero-3-phosphoethanolamine [RHEA:36024]
- (9Z,12Z)-octadecadienoyl-CoA + 1-(9Z-octadecenoyl)-sn-glycero-3-phospho-L-serine => CoA + 1-(9Z-octadecenoyl)-2-(9Z,12Z-octadecadienoyl)-sn-glycero-3-phospho-L-serine [RHEA:37376]
- (5Z,8Z,11Z,14Z)-eicosatetraenoyl-CoA + 1-(9Z-octadecenoyl)-sn-glycero-3-phospho-L-serine => 1-(9Z-octadecenoyl)-2-(5Z,8Z,11Z,14Z-eicosatetraenoyl)-sn-glycero-3-phospho-L-serine + CoA [RHEA:37380]
- 1-(9Z-octadecenoyl)-sn-glycero-3-phosphocholine + hexadecanoyl-CoA => CoA + 1-(9Z-octadecenoyl)-2-hexadecanoyl-sn-glycero-3-phosphocholine [RHEA:37384]
- (9Z)-octadecenoyl-CoA + 1-(9Z-octadecenoyl)-sn-glycero-3-phosphocholine => CoA + 1,2-di-(9Z-octadecenoyl)-sn-glycero-3-phosphocholine [RHEA:37388]
- 1-(9Z-octadecenoyl)-sn-glycero-3-phosphocholine + (9Z,12Z)-octadecadienoyl-CoA => 1-(9Z-octadecenoyl)-2-(9Z,12Z-octadecadienoyl)-sn-glycero-3-phosphocholine + CoA [RHEA:37392]
- (5Z,8Z,11Z,14Z)-eicosatetraenoyl-CoA + 1-(9Z-octadecenoyl)-sn-glycero-3-phosphocholine => CoA + 1-(9Z-octadecenoyl)-2-(5Z,8Z,11Z,14Z-eicosatetraenoyl)-sn-glycero-3-phosphocholine [RHEA:37396]
- 1-hexadecanoyl-sn-glycero-3-phosphocholine + hexadecanoyl-CoA => 1,2-dihexadecanoyl-sn-glycero-3-phosphocholine + CoA [RHEA:35984]
- dodecanoyl-CoA + 1-hexadecanoyl-sn-glycero-3-phosphocholine => CoA + 1-hexadecanoyl-2-dodecanoyl-sn-glycero-3-phosphocholine [RHEA:37516]
- hexadecanoyl-CoA + 1-dodecanoyl-sn-glycero-3-phosphocholine => CoA + 1-dodecanoyl-2-hexadecanoyl-sn-glycero-3-phosphocholine [RHEA:37512]
- hexadecanoyl-CoA + 1-octadecanoyl-sn-glycero-3-phosphocholine => 1-octadecanoyl-2-hexadecanoyl-sn-glycero-3-phosphocholine + CoA [RHEA:37528]
- (9Z)-octadecenoyl-CoA + 1-hexadecanoyl-sn-glycero-3-phospho-L-serine => 1-hexadecanoyl-2-(9Z-octadecenoyl)-sn-glycero-3-phospho-L-serine + CoA [RHEA:37532]
- (9Z,12Z)-octadecadienoyl-CoA + 1-hexadecanoyl-sn-glycero-3-phospho-L-serine => CoA + 1-hexadecanoyl-2-(9Z,12Z-octadecadienoyl)-sn-glycero-3-phospho-L-serine [RHEA:37536]
- 1-hexadecanoyl-sn-glycero-3-phospho-L-serine + (5Z,8Z,11Z,14Z)-eicosatetraenoyl-CoA => 1-hexadecanoyl-2-(5Z,8Z,11Z,14Z-eicosatetraenoyl)-sn-glycero-3-phospho-L-serine + CoA [RHEA:37540]
- (5Z,8Z,11Z,14Z)-eicosatetraenoyl-CoA + 1-acyl-sn-glycero-3-phosphocholine => 1-acyl-2-(5Z,8Z,11Z,14Z)-eicosatetraenoyl-sn-glycero-3-phosphocholine + CoA [RHEA:37560]
- (9Z,12Z)-octadecadienoyl-CoA + 1-acyl-sn-glycero-3-phosphocholine => 1-acyl-2-(9Z,12Z)-octadecadienoyl-sn-glycero-3-phosphocholine + CoA [RHEA:37564]
- 1-acyl-sn-glycero-3-phospho-L-serine + (5Z,8Z,11Z,14Z)-eicosatetraenoyl-CoA => CoA + 1-acyl-2-(5Z,8Z,11Z,14Z)-eicosatetraenoyl-sn-glycero-3-phosphoserine [RHEA:37572]
- 1-acyl-sn-glycero-3-phospho-L-serine + (9Z,12Z)-octadecadienoyl-CoA => CoA + 1-acyl-2-(9Z,12Z)-octadecadienoyl-sn-glycero-3-phosphoserine [RHEA:37568]
- (5Z,8Z,11Z,14Z)-eicosatetraenoyl-CoA + 1-acyl-sn-glycero-3-phosphoethanolamine => 1-acyl-2-(5Z,8Z,11Z,14Z)-eicosatetraenoyl-sn-glycero-3-phosphoethanolamine + CoA [RHEA:37576]
- 1-acyl-sn-glycero-3-phosphoethanolamine + (9Z,12Z)-octadecadienoyl-CoA => CoA + 1-acyl-2-(9Z,12Z)-octadecadienoyl-sn-glycero-3-phosphoethanolamine [RHEA:37580]
- hexadecanoyl-CoA + 1-tetradecanoyl-sn-glycero-3-phosphocholine => 1-tetradecanoyl-2-hexadecanoyl-sn-glycero-3-phosphocholine + CoA [RHEA:37656]
- octadecanoyl-CoA + 1-hexadecanoyl-sn-glycero-3-phosphocholine => CoA + 1-hexadecanoyl-2-octadecanoyl-sn-glycero-3-phosphocholine [RHEA:35988]